Ptprn2 (MGI:MGI:107418)
Organism: Mus musculus
Type: Gene Ontology causal activity model

Other statements:
- Ptprn2 (located in secretory granule) [direct assay: PMID 15788565]
- Ptprn2 (part of signaling receptor complex) [sequence orthology: PMID 23382219]